# SLC24A3 (solute carrier family 24 member 3)

Organism: Homo sapiens
Source: CollecTRI2
Regulator class: other regulator or complex
Content: signed links from curated resources and from text mining of abstracts (ExTRI2); counts in brackets are statements of an increase or a decrease

Activated targets (3):
- PTH1R (parathyroid hormone 1 receptor): GOA
- S100G (S100 calcium binding protein G): GOA
- TRPV6 (transient receptor potential cation channel subfamily V member 6): GOA

Repressed targets (3):
- CALB1 (calbindin 1): GOA
- NR3C1 (nuclear receptor subfamily 3 group C member 1): GOA
- TRPV5 (transient receptor potential cation channel subfamily V member 5): GOA; PMID 28602864
